# Astemizole H1-Antihistamine Immune Response Action Pathway (SMP0175126, PW176813)

Organism: Homo sapiens
Category: Metabolite Pathway / Drug Action

## Summary
Astemizole is a second generation antihistamine used to treat allergy symptoms. H1-antihistamines interfere with the agonist action of histamine at the H1 receptor and are administered to attenuate inflammatory process in order to treat conditions such as allergic rhinitis, allergic conjunctivitis, and urticaria. H1-antihistamines act on H1 receptors in T-cells to inhibit the immune response, in blood vessels to constrict dilated blood vessels, and in smooth muscles of lungs and intestines to relax those muscles. H1-antihistamines interfere with the agonist action of histamine at the H1 receptor and are administered to attenuate inflammatory process in order to treat conditions such as allergic rhinitis, allergic conjunctivitis, and urticaria. Reducing the activity of the NF-κB immune response transcription factor through the phospholipase C and the phosphatidylinositol (PIP2) signalling pathways also decreases antigen presentation and the expression of pro-inflammatory cytokines, cell adhesion molecules, and chemotactic factors. Furthermore, lowering calcium ion concentration leads to increased mast cell stability which reduces further histamine release. First-generation antihistamines readily cross the blood-brain barrier and cause sedation and other adverse central nervous system (CNS) effects (e.g. nervousness and insomnia). Second-generation antihistamines are more selective for H1-receptors of the peripheral nervous system (PNS) and do not cross the blood-brain barrier. Consequently, these newer drugs elicit fewer adverse drug reactions.

## Proteins
Nuclear factor NF-kappa-B p105 subunit (NFKB1, P19838); Inositol 1,4,5-trisphosphate receptor type 1 (ITPR1, Q14643); Protein kinase C alpha type (PRKCA, P17252); Voltage-dependent P/Q-type calcium channel subunit alpha-1A (CACNA1A, O00555); Voltage-dependent L-type calcium channel subunit beta-1 (CACNB1, Q02641); Voltage-dependent calcium channel subunit alpha-2/delta-2 (CACNA2D2, Q9NY47); Histamine H1 receptor (HRH1, P35367); Phospholipase

## Genes in the diagram
PRKCB, GNAQ, PLCB1

## Compounds and other labels in the diagram
Antigen; Astemizole; Calcium; diacylglycerol; Histamine; Inhibition; Inositol 1,4,5-trisphosphate; Phosphatidylinositol 4,5-bisphosphate; Protein

## References
PMID 22035879, PMID 7913608, PMID 2174351, PMID 29126136, PMID 11118617, PMID 10760467, PMID 9628581, PMID 7945203, PMID 7852357, PMID 7500840, PMID 11176968, PMID 10049321, PMID 8898206, PMID 1385409, PMID 1309651, PMID 7916667, PMID 9880589, PMID 10766861